Metabolic Alterations Induce Oxidative Stress in Diabetic and Failing Hearts: Different Pathways, Same Outcome
Metabolic Alterations Induce Oxidative Stress in Diabetic and Failing Hearts: Different Pathways, Same Outcome. David Roul, et al. Antioxid Redox Signal. 2015 Jun 10;22(17):1502-1514. PMC4449624, F1

FFA and carbohydrate metabolisms in the cardiomyocyte. FFA enter cardiomyocyte via FAT/CD36. In the cytosol, FFA are converted into TG for storage or into FA-CoA esters by FACS and successively conjugated with carnitine by CPT-1 to form fatty acylcarnitine. CPT-1 is the key-limiting step determining FFA entry in mitochondria and its activity is regulated by the inhibitor malonyl-CoA. The concentration of malonyl-CoA depends on the balance between its synthesis catalyzed by ACC and its degradation catalyzed by MCD. Fatty acylcarnitine enters mitochondria via CT and is converted into FA-CoA by CPT-2. In mitochondria, FA-CoA undergo complete degradation in the β-oxidation cycle, leading to the production of acetyl-CoA, which is then catabolized in the tricarboxylic acid cycle to generate FADH2 and NADH, that is, the reducing equivalents feeding the electron (e−) transport chain. Glucose enters cardiomyocytes via the GLUT1 and GLUT4 (GLUT1/4). Once in the cardiomyocyte, glucose is phosphorylated by HK. G-6P derived from exogenous glucose and the intracellular glycogen pool undergo progressive breakdown through the glycolytic pathway or, to a lesser extent, the oxPPP and the polyol pathway. Most of the pyruvate generated from glycolysis or lactate dehydrogenation is decarboxylated in mitochondria to form acetyl-CoA. This reaction is catalyzed by PDH. ACC, acetyl-CoA carboxylase; CPT, carnitine palmitoyltransferase; CT, carnitine:acylcarnitine translocase; F-1,6-P, fructose-1,6-biphosphate; F-6-P, fructose-6-phosphate; FA, fatty acids; FA-CoA, fatty acyl-coenzyme-A; FACS, fatty acyl-CoA synthase; FAT/CD36, free fatty acid translocase/cluster of differentiation 36; FATP, fatty acid transport protein; FFA, free fatty acids; G-6P, glucose-6-phosphate; GLUT, glucose transporter; HK, hexokinases; MCD, malonyl-CoA decarboxylase; oxPPP, oxidative pentose phosphate pathway; PDH, pyruvate dehydrogenase; PFK-1, phosphofructokinase 1; Q, ubiquinone; TG, triglycerides; UCP, uncoupling protein.

Automatic matches of the figure's words to Homo sapiens gene names (unchecked): TG, UCP2, UCP3
